Ortholog: plakophilin 1
KEGG ortholog K10387
Symbol: PKP1

Pathways
  Cornified envelope formation (map04382)
  Cadherin signaling (map04519)

Diseases
  Ectodermal dysplasia/skin fragility syndrome (H00644)

Functional classification
  KEGG Orthology (KO) > Brite Hierarchies > Protein families: signaling and cellular processes > Cytoskeleton proteins
  Cytoskeleton proteins > Eukaryotic cytoskeleton proteins > Intermediate filaments > Intermediate filament-binding proteins

Genes in model organisms
  Homo sapiens (human): PKP1
  Mus musculus (house mouse): Pkp1
  Rattus norvegicus (rat): Pkp1
  Danio rerio (zebrafish): pkp1a, pkp1b

References
  McGrath JA et al. Mutations in the plakophilin 1 gene result in ectodermal dysplasia/skin fragility syndrome. Nat Genet 17:240-4 (1997) PMID:9326952
